Organism: Methanocaldococcus jannaschii (strain ATCC 43067 / DSM 2661 / JAL-1 / JCM 10045 / NBRC 100440) (Methanococcus jannaschii)

Sub-pathway: cyclic 2,3-diphosphoglycerate from 2-phospho-D-glycerate
Step 1 of 2: 2-phosphoglycerate kinase, gene pgk2 (MJ1482), UniProt Q58877, EC 2.7.2.16
  (2R)-2-phosphoglycerate + ATP = (2R)-2,3-bisphosphoglycerate + ADP + H(+) [RHEA:42408]
  Cofactors: a divalent metal cation
  Evidence for the pathway: by sequence model

Pathway: cyclic 2,3-diphosphoglycerate biosynthesis (thermoadapter biosynthesis) in Methanocaldococcus jannaschii (strain ATCC 43067 / DSM 2661 / JAL-1 / JCM 10045 / NBRC 100440) (Methanococcus jannaschii).
